Causal activity model. Organism: Homo sapiens.

1. ubiquitin ligase complex scaffold activity, enabled by SKP1 [direct assay: PMID 15145941]
   occurs in: nucleus [PMID 15145941]
   part of: protein K48-linked ubiquitination (part of proteasome-mediated ubiquitin-dependent protein catabolic process) [PMID 15145941]
   directly positively regulates (+) step 2 (CUL1 ubiquitin ligase complex scaffold activity)
2. ubiquitin ligase complex scaffold activity, enabled by CUL1 [direct assay: PMID 15145941]
   occurs in: nucleus [PMID 15145941]
   part of: protein K48-linked ubiquitination (part of proteasome-mediated ubiquitin-dependent protein catabolic process) [PMID 15145941]
   directly positively regulates (+) step 3 (FBXO7 ubiquitin-like ligase-substrate adaptor activity) [direct assay: PMID 15145941]
3. ubiquitin-like ligase-substrate adaptor activity, enabled by FBXO7 [direct assay: PMID 36646384]
   input: SIRT7 [PMID 36646384]
   occurs in: nucleus [PMID 36646384]
   part of: protein K48-linked ubiquitination (part of proteasome-mediated ubiquitin-dependent protein catabolic process) [PMID 36646384]
   provides input for step 4 (RBX1 ubiquitin protein ligase activity) [direct assay: PMID 36646384]
4. ubiquitin protein ligase activity, enabled by RBX1 [direct assay: PMID 11027288]
   input: SIRT7 [PMID 36646384]
   part of: protein K48-linked ubiquitination (part of proteasome-mediated ubiquitin-dependent protein catabolic process) [PMID 36646384]
   directly negatively regulates (-) step 5 (SIRT7 protein methyltransferase activity)
5. protein methyltransferase activity, enabled by SIRT7 [direct assay: PMID 24207024]
   occurs in: nucleus [PMID 36646384]

Gene products: CUL1, FBXO7, RBX1, SIRT7, SKP1

Model: FBXO7-mediated degradation of SIRT7 leading to cell death in response to hydrogen peroxide (Human)